3,4-dihydroxybenzoate biosynthesis in Aspergillus nidulans (strain FGSC A4 / ATCC 38163 / CBS 112.46 / NRRL 194 / M139) (Emericella nidulans)

Class: Aromatic compound metabolism

Sub-pathway: 3-dehydroquinate from D-quinate (NAD(+) route)
Step 1 of 1: Quinate dehydrogenase, gene qutB, UniProt P25415, EC 1.1.1.24
  L-quinate + NAD(+) = 3-dehydroquinate + NADH + H(+) [RHEA:22364]

Sub-pathway: 3,4-dihydroxybenzoate from 3-dehydroquinate
Step 1 of 2: Catabolic 3-dehydroquinase, gene qutE, UniProt P05147, EC 4.2.1.10
  3-dehydroquinate = 3-dehydroshikimate + H2O [RHEA:21096]
  Evidence for the pathway: by sequence model
